tangeretin
Homo sapiens, Comparative Toxicogenomics Database, MeSH C059006

Tangeretin results in increased activity of protein:
- ABCB1 (PMID 34217736)
- CYP3A4 (PMID 31756459)
- PKM (PMID 25388478)

Tangeretin results in increased expression of protein:
- CYP1A1, CYP1B1 (PMID 29626627)
- RARB (PMID 33058988)

Tangeretin results in decreased activity of protein:
- ABCB1 (PMID 30790579)

Tangeretin results in decreased expression of protein:
- ABCB1 (PMID 34217736)

Tangeretin results in increased cleavage of protein:
- CASP8 (PMID 33058988)

Tangeretin results in increased expression of mRNA:
- RARB (PMID 33058988)

Interactions in context:
- tangeretin inhibits the reaction [ABCB1 protein results in decreased uptake of Daunorubicin] (PMID 34217736)
- tangeretin inhibits the reaction [ABCB1 protein results in decreased uptake of Rhodamine 123] (PMID 34217736)
- tangeretin inhibits the reaction [ABCB1 protein results in increased transport of Digoxin] (PMID 30790579)
- tangeretin inhibits the reaction [Elacridar inhibits the reaction [ABCB1 protein results in decreased uptake of Rhodamine 123]] (PMID 34217736)
- Verapamil inhibits the reaction [tangeretin results in increased activity of ABCB1 protein] (PMID 34217736)
- AGN 193109 inhibits the reaction [tangeretin results in decreased expression of and results in increased cleavage of CASP3 protein] (PMID 33058988)
- tangeretin results in decreased expression of and results in increased cleavage of CASP3 protein (PMID 33058988)
- AGN 193109 inhibits the reaction [tangeretin results in increased cleavage of CASP8 protein] (PMID 33058988)
- AGN 193109 inhibits the reaction [tangeretin results in decreased expression of and results in increased cleavage of CASP9 protein] (PMID 33058988)
- tangeretin results in decreased expression of and results in increased cleavage of CASP9 protein (PMID 33058988)
- CYP1A1 protein results in increased metabolism of tangeretin (PMID 29626627)
- tangeretin inhibits the reaction [Tetrachlorodibenzodioxin results in increased expression of CYP1A1 mRNA] (PMID 17090139)
- tangeretin inhibits the reaction [Tetrachlorodibenzodioxin results in increased expression of CYP1A1 protein] (PMID 17090139)
- CYP1A2 protein results in increased metabolism of tangeretin (PMID 29626627)
- tangeretin inhibits the reaction [Tetrachlorodibenzodioxin results in increased expression of CYP1A2 mRNA] (PMID 17090139)
- CYP1B1 protein results in increased metabolism of tangeretin (PMID 29626627)
- [tangeretin results in increased activity of CYP3A4 protein] which results in increased metabolism of Midazolam (PMID 31756459)
- [[tangeretin results in increased activity of CYP3A4 protein] which results in increased metabolism of Midazolam] which results in increased chemical synthesis of 1-hydroxymethylmidazolam (PMID 31756459)
- AGN 193109 inhibits the reaction [tangeretin results in decreased expression of and results in increased cleavage of PARP1 protein] (PMID 33058988)
- tangeretin results in decreased expression of and results in increased cleavage of PARP1 protein (PMID 33058988)
- AGN 193109 inhibits the reaction [tangeretin results in increased expression of RARB protein] (PMID 33058988)

Effects on cell and tissue processes:
- AGN 193109 inhibits the reaction [tangeretin results in increased apoptotic process], in Stomach, Cell Line, Tumor (PMID 33058988)
- tangeretin results in increased apoptotic process, in Stomach, Cell Line, Tumor (PMID 33058988)
- [tangeretin results in increased activity of ABCB1 protein] which results in increased ATP hydrolysis activity, in Mouth, Epidermis, Cell Line, Tumor (PMID 34217736)
- Verapamil inhibits the reaction [[tangeretin results in increased activity of ABCB1 protein] which results in increased ATP hydrolysis activity], in Mouth, Epidermis, Cell Line, Tumor (PMID 34217736)
- tangeretin promotes the reaction [Cisplatin results in increased cell death], in HCT116 Cells (PMID 27616468)
- tangeretin promotes the reaction [Cisplatin results in increased cell death], in Liver, Cell Line, Tumor (PMID 27616468)
- tangeretin results in increased cell death, in MCF-7 Cells (PMID 27616468)
- tangeretin results in increased cell death, in HCT116 Cells (PMID 27616468)
- tangeretin results in increased cell death, in Liver, Cell Line, Tumor (PMID 27616468)
- tangeretin results in decreased cell population proliferation, in Skin, Cell Line, Tumor (PMID 27616468)
- tangeretin results in decreased cell population proliferation, in Epithelial Cells, Cell Line, Tumor (PMID 27616468)
- tangeretin results in decreased cell population proliferation, in Brain, Cell Line, Tumor (PMID 27616468)
- tangeretin results in decreased cell population proliferation, in Blood, Cell Line, Tumor (PMID 27616468)
- tangeretin results in decreased cell population proliferation, in Stomach, Cell Line, Tumor (PMID 33058988)
- AGN 193109 inhibits the reaction [tangeretin results in decreased cellular metabolic process], in Stomach, Cell Line, Tumor (PMID 33058988)
- tangeretin inhibits the reaction [[CYP3A4 protein results in increased metabolism of Dronedarone] which results in decreased cellular metabolic process], in Hep G2 Cells (PMID 31756459)
- tangeretin results in decreased cellular metabolic process, in Stomach, Cell Line, Tumor (PMID 33058988)
- [tangeretin results in increased susceptibility to Paclitaxel] which results in decreased cellular metabolic process, in Breast, Cell Line, Tumor (PMID 30790579)
- acacetin inhibits the reaction [tangeretin results in increased negative regulation of cell population proliferation], in Mammary Glands, Human, Cell Line, Tumor (PMID 29626627)
- alpha-naphthoflavone inhibits the reaction [tangeretin results in increased negative regulation of cell population proliferation], in Mammary Glands, Human, Cell Line, Tumor (PMID 29626627)
- tangeretin results in increased negative regulation of cell population proliferation, in Mammary Glands, Human, Cell Line, Tumor (PMID 29626627)
- Tetrachlorodibenzodioxin promotes the reaction [tangeretin results in increased negative regulation of cell population proliferation], in MCF-7 Cells (PMID 29626627)
- acacetin inhibits the reaction [tangeretin results in increased negative regulation of mitotic cell cycle], in Mammary Glands, Human, Cell Line, Tumor (PMID 29626627)
- tangeretin results in increased negative regulation of mitotic cell cycle, in Mammary Glands, Human, Cell Line, Tumor (PMID 29626627)
- [acacetin results in decreased oxidative demethylation] which results in decreased metabolism of tangeretin, in Mammary Glands, Human, Cell Line, Tumor (PMID 29626627)
- alpha-naphthoflavone inhibits the reaction [[NADP results in increased oxidative demethylation] which results in decreased methylation of tangeretin], in Liver, Microsomes (PMID 8498088)
- aminobenzothiazole compound inhibits the reaction [[NADP results in increased oxidative demethylation] which results in decreased methylation of tangeretin], in Liver, Microsomes (PMID 8498088)
- Carbon Monoxide inhibits the reaction [[NADP results in increased oxidative demethylation] which results in decreased methylation of tangeretin], in Liver, Microsomes (PMID 8498088)
- [CYP1A1 protein results in increased oxidative demethylation] which results in decreased methylation of tangeretin, in Cell-Free System (PMID 29626627)
- [CYP1A2 protein results in increased oxidative demethylation] which results in decreased methylation of tangeretin, in Cell-Free System (PMID 29626627)
- [CYP1B1 protein results in increased oxidative demethylation] which results in decreased methylation of tangeretin, in Cell-Free System (PMID 29626627)
- Metyrapone inhibits the reaction [[NADP results in increased oxidative demethylation] which results in decreased methylation of tangeretin], in Liver, Microsomes (PMID 8498088)
- [NADP results in increased oxidative demethylation] which results in decreased methylation of tangeretin, in Liver, Microsomes (PMID 8498088)
- Piperonyl Butoxide inhibits the reaction [[NADP results in increased oxidative demethylation] which results in decreased methylation of tangeretin], in Liver, Microsomes (PMID 8498088)
- Propyl Gallate inhibits the reaction [[NADP results in increased oxidative demethylation] which results in decreased methylation of tangeretin], in Liver, Microsomes (PMID 8498088)
